Glycine biosynthesis in Saccharolobus islandicus (strain Y.G.57.14 / Yellowstone #1) (Sulfolobus islandicus)

Class: Amino-acid biosynthesis

Sub-pathway: glycine from L-serine
Step 1 of 1: Serine hydroxymethyltransferase, gene glyA (YG5714_1587), UniProt C3NEW0, EC 2.1.2.-
  Cofactors: pyridoxal 5'-phosphate
  Location: Cytoplasm
  Function: Catalyzes the reversible interconversion of serine and glycine with a modified folate serving as the one-carbon carrier. Also exhibits a pteridine-independent aldolase activity toward beta-hydroxyamino acids, producing glycine and aldehydes, via a retro-aldol mechanism.
  Evidence for the pathway: by sequence model
